MARCHF3 (Homo sapiens): relations recorded in Comparative Toxicogenomics Database
Pathway Commons computed the links between genes from records about chemicals. Many just mean that two genes share a chemical or a treatment in the cited papers.

MARCHF3 has its expression controlled by NOG [PMID 27188386].
MARCHF3 is affected by (+)-catechin [PMID 24763279]; (-)-epigallocatechin 3-gallate [PMID 22079256]; 2-palmitoylglycerol [PMID 37199045]; Arsenic Trioxide [PMID 20458559]; Dasatinib [PMID 20579391]; Lactic Acid [PMID 30851411]; N(alpha)-methyl-L-tryptophan [PMID 31054353]; aristolochic acid A [PMID 33212167]; benzo[a]pyrene [PMID 27901495, 32234424]; benzo[a]pyrene diol epoxide I [PMID 20382639]; bisphenol A [PMID 29275510]; butanal [PMID 26079696]; calcitriol [PMID 16002434]; cobalt dichloride [PMID 19320972]; cyclosporin A [PMID 20106945]; cytarabine [PMID 21198554]; dorsomorphin [PMID 27188386]; entinostat [PMID 26272509, 27188386]; hydroquinone [PMID 31256213]; lipopolysaccharide [PMID 18192897]; malathion [PMID 37047231]; methyl methanesulfonate [PMID 23649840]; paracetamol [PMID 29067470, 33387578]; phenylmercury acetate [PMID 26272509, 27188386]; potassium chromate [PMID 22079256].
MARCHF3 is affected by propanal [PMID 26079696]; quercetin [PMID 21632981]; silicon dioxide [PMID 25351596, 25895662]; sodium arsenite [PMID 28589171]; valproic acid [PMID 23179753, 28001369, 29154799]; zoledronic acid [PMID 24714768].